Candidate Homo sapiens genes, from OCR of the figure and alias matching: RHO, RALB

Caption: TGFβ-treated cells generate traction forces which are required to remodel the extracellular matrix and to disseminate in 2/3D environment. This requires the activation of the Rho/ROCK pathway and actomyosin function. The Ral pathway controls the dissemination of TGFβ-treated cells by modulating RhoA-dependent actomyosin contractility via the interaction between the Sec5 subunit of Exocyst and the RhoGEF GEF-H1.
Paper: RalB regulates contractility-driven cancer dissemination upon TGFβ stimulation via the RhoGEF GEF-H1. Marco Biondini, et al. Sci Rep. 2015;5:11759. PMC4495419, F7
Pathway figure: RalB regulates contractility-driven cancer dissemination upon TGFB stimulation via the RhoGEF GEF-H1
